Chlroroplastic 2-Acetolactate (cpd29969) in ModelSEED biochemistry

Synonyms: 2-Acetolactate

Formed in:
- 2 Pyruvate <=> CO2 + Chlroroplastic 2-Acetolactate (rxn33933, EC 4.1.3.18)
Consumed in:
- NADPH + H+ + Chlroroplastic 2-Acetolactate <=> H2O + NADP + 3-Methyl-2-oxobutanoate (rxn33934, EC 1.1.1.86, 4.2.1.9)